EC 4.2.3.33: stemar-13-ene synthase (BRENDA)
Reaction: 9alpha-copalyl diphosphate = stemar-13-ene + diphosphate
Class: Lyases > Carbon-oxygen lyases > Acting on phosphates
Synonyms: OsDTC2, stemar-13-ene synthase
BRENDA pathways: diterpene phytoalexins precursors biosynthesis
KEGG pathways: Biosynthesis of secondary metabolites; Diterpenoid biosynthesis
MetaCyc pathways: diterpene phytoalexins precursors biosynthesis

Protein:
- Oryza sativa [Mohan 1996, Nemoto 2007]
- A0A2Z6BAJ2 (cv. W01943); Oryza rufipogon [Toyomasu 2016]
- KSL8 (Q6BDZ9); Oryza sativa [Nemoto 2004]
- KSL8 (Q6BDZ9) (cv. Nipponbare); Oryza sativa Japonica Group [Toyomasu 2016]

Natural substrates and products:
- 9alpha-copalyl diphosphate -> stemar-13-ene + diphosphate (the enzyme converts syn-copalyl diphosphate into stemar-13-ene, a putative diterpene hydrocarbon precursor of the phytoalexin oryzalexin S. The transcriptional expression of OsDTC2 is induced by treatment of suspension-cultured rice cells with a chitin oligosaccharide elicitor); Oryza sativa [Nemoto 2007]
- 9alpha-copalyl diphosphate -> stemar-13-ene + diphosphate (the enzyme converts syn-copalyl diphosphate to stemar-13-ene, a putative diterpene hydrocarbon precursor of the phytoalexin oryzalexin S); Oryza sativa [Nemoto 2004]
- 9alpha-copalyl diphosphate -> stemod-13-ene + diphosphate; Oryza rufipogon, Oryza sativa Japonica Group [Toyomasu 2016]

Substrates and products:
- 9alpha-copalyl diphosphate -> stemar-13-ene + diphosphate; Oryza sativa [Mohan 1996, Nemoto 2007, Nemoto 2004]
- 9alpha-copalyl diphosphate -> stemod-13-ene + diphosphate (i.e. syn-copalyl diphosphate); Oryza sativa Japonica Group [Toyomasu 2016]

Metals and ions:
- Mg2+ (required); Oryza rufipogon, Oryza sativa Japonica Group [Toyomasu 2016]

Function:
- evolution (enzymes KSLs belong to the type A/class I terpene synthase family); Oryza rufipogon, Oryza sativa Japonica Group [Toyomasu 2016]
- physiological function (OrKSL8j functions as a stemod-13-ene synthase responsible for biosynthesis of oryzalexins S); Oryza rufipogon [Toyomasu 2016]
- physiological function (OsKSL8 encodes a stemar-13-ene synthase responsible for biosynthesis of oryzalexins S); Oryza sativa Japonica Group [Toyomasu 2016]

Source tissue:
- cell suspension culture; Oryza sativa [Mohan 1996, Nemoto 2007]
- cell suspension culture (the level of OsDTC2 mRNA in suspension-cultured rice cells began to increase 3 h after addition of the elicitor and reached the maximum after 8 h); Oryza sativa [Nemoto 2004]
- leaf; Oryza rufipogon, Oryza sativa Japonica Group [Toyomasu 2016]
- leaf (expression of OsDTC2 is induced in UV-irradiated rice leaves); Oryza sativa [Nemoto 2004]

Cloning:
- gene KSL8, sequence comparisons and phylogenetic analysis and tree; Oryza sativa Japonica Group [Toyomasu 2016]
- gene KSL8ind, sequence comparisons and phylogenetic analysis and tree; Oryza rufipogon [Toyomasu 2016]
- OsDTC2 cDNA is overexpressed in Escherichia coli as a fusion protein with glutathione S-transferase; Oryza sativa [Nemoto 2004]

Names used:
- ent-kaurene synthase like 8 japonica (UniProt); Oryza rufipogon [Toyomasu 2016]
- ent-kaurene synthase-like 8; Oryza sativa Japonica Group [Toyomasu 2016]
- KS like 8; Oryza rufipogon [Toyomasu 2016]
- KSL8; Oryza sativa Japonica Group [Toyomasu 2016]
- OrKSL8j; Oryza rufipogon [Toyomasu 2016]
- OsDTC2; Oryza sativa [Nemoto 2007, Nemoto 2004]
- OsKSL8; Oryza sativa Japonica Group [Toyomasu 2016]
- stemar-13-ene synthase; Oryza sativa, Oryza sativa Japonica Group [Nemoto 2007, Toyomasu 2016]
- stemod-13-ene synthase; Oryza rufipogon [Toyomasu 2016]

References:
[Mohan 1996] Mohan, R.S.; Yee, N.K.; Coates, R.M.; Ren, Y.Y.; Stamenkovic, P.; Mendez, I.; West, C.A. Biosynthesis of cyclic diterpene hydrocarbons in rice cell suspensions: conversion of 9,10-syn-labda-8(17),13-dienyl diphosphate to 9beta-pimara-7,15-diene and stemar-13-ene (1996), Arch. Biochem. Biophys., 330, 33-47.
[Nemoto 2007] Nemoto, T.; Okada, A.; Okada, K.; Shibuya, N.; Toyomasu, T.; Nojiri, H.; Yamane, H. Promoter analysis of the rice stemar-13-ene synthase gene OsDTC2, which is involved in the biosynthesis of the phytoalexin oryzalexin S (2007), Biochim. Biophys. Acta, 1769, 678-683.
[Nemoto 2004] Nemoto, T.; Cho, E.M.; Okada, A.; Okada, K.; Otomo, K.; Kanno, Y.; Toyomasu, T.; Mitsuhashi, W.; Sassa, T.; Minami, E.; Shibuya, N.; Nishiyama, M.; Nojiri, H.; Yamane, H. Stemar-13-ene synthase, a diterpene cyclase involved in the biosynthesis of the phytoalexin oryzalexin S in rice (2004), FEBS Lett., 571, 182-186.
[Toyomasu 2016] Toyomasu, T.; Miyamoto, K.; Shenton, M.R.; Sakai, A.; Sugawara, C.; Horie, K.; Kawaide, H.; Hasegawa, M.; Chuba, M.; Mitsuhashi, W.; Yamane, H.; Kurata, N.; Okada, K. Characterization and evolutionary analysis of ent-kaurene synthase like genes from the wild rice species Oryza rufipogon (2016), Biochem. Biophys. Res. Commun., 480, 402-408 .